RHEA:64128: N-octadecanoyl-L-phenylalanine + H2O = octadecanoate + L-phenylalanine

Participants:
- N-octadecanoyl-L-phenylalanine [N-stearoyl-L-phenylalanine(1−)]: CHEBI:149700; formula C27H44NO3, charge -1; SMILES CCCCCCCCCCCCCCCCCC(=O)N[C@@H](Cc1ccccc1)C(=O)[O-]
- H2O [water]: CHEBI:15377; formula H2O, charge 0; SMILES O
- octadecanoate: CHEBI:25629; formula C18H35O2, charge -1; SMILES CCCCCCCCCCCCCCCCCC(=O)[O-]
- L-phenylalanine [L-phenylalanine zwitterion]: CHEBI:58095; formula C9H11NO2, charge 0; SMILES [NH3+][C@@H](Cc1ccccc1)C(=O)[O-]
Reaction SMILES (left to right): CCCCCCCCCCCCCCCCCC(=O)N[C@@H](CC1=CC=CC=C1)C(=O)[O-].[H]O[H]>>CCCCCCCCCCCCCCCCCC(=O)[O-].[NH3+][C@@H](CC1=CC=CC=C1)C(=O)[O-]
Status: approved, chemically balanced.
Gene Ontology function: GO:0004046 aminoacylase activity
Specific form of: an N-acyl-L-phenylalanine + H2O = L-phenylalanine + a fatty acid (RHEA:64112)

Enzymes curated in Swiss-Prot (7 proteins, 6 organisms):
- Mus musculus (Mouse): Pm20d1, N-fatty-acyl-amino acid synthase/hydrolase PM20D1 (Q8C165; physiological direction left-to-right; experimental; PMID:32271712)
- Bos taurus (Bovine): PM20D1, N-fatty-acyl-amino acid synthase/hydrolase PM20D1 (Q2T9M7; physiological direction left-to-right; by similarity)
- Danio rerio (Zebrafish) (Brachydanio rerio): pm20d1.2, N-fatty-acyl-amino acid synthase/hydrolase PM20D1.2 (Q08BB2; physiological direction left-to-right; by similarity); pm20d1.1, N-fatty-acyl-amino acid synthase/hydrolase PM20D1.1 (Q32LT9; physiological direction left-to-right; by similarity)
- Gallus gallus (Chicken): PM20D1, N-fatty-acyl-amino acid synthase/hydrolase PM20D1 (Q5ZL18; physiological direction left-to-right; by similarity)
- Homo sapiens (Human): PM20D1, N-fatty-acyl-amino acid synthase/hydrolase PM20D1 (Q6GTS8; physiological direction left-to-right; by similarity)
- Xenopus tropicalis (Western clawed frog) (Silurana tropicalis): pm20d1, N-fatty-acyl-amino acid synthase/hydrolase PM20D1 (Q08BT9; physiological direction left-to-right; by similarity)

Literature: PMID:32271712
